Subunit: CHRM4
Organism: Homo sapiens

Complexes listed under this subunit:
- CHRM4 x2 [PDB; PDB:5dsg]